# References for The Gene Transfer Agent-release Holin (GTA-Hol) Family (TC 1.E.54)

Westbye, A.B., M.M. Leung, S.M. Florizone, T.A. Taylor, J.A. Johnson, P.C. Fogg, and J.T. Beatty. (2013). Phosphate concentration and the putative sensor kinase protein CckA modulate cell lysis and release of the Rhodobacter capsulatus gene transfer agent. J. Bacteriol. 195: 5025-5040.